Menaquinone biosynthesis in Shewanella pealeana (strain ATCC 700345 / ANG-SQ1)

Class: Quinol/quinone metabolism

Member: 2-succinyl-5-enolpyruvyl-6-hydroxy-3-cyclohexene-1-carboxylate synthase, gene menD (Spea_3971), UniProt A8H9P4, EC 2.2.1.9
  isochorismate + 2-oxoglutarate + H(+) = 5-enolpyruvoyl-6-hydroxy-2-succinyl-cyclohex-3-ene-1-carboxylate + CO2 [RHEA:25593]
  Cofactors: Mg(2+), Mn(2+), thiamine diphosphate
  Function: Catalyzes the thiamine diphosphate-dependent decarboxylation of 2-oxoglutarate and the subsequent addition of the resulting succinic semialdehyde-thiamine pyrophosphate anion to isochorismate to yield 2-succinyl-5-enolpyruvyl-6-hydroxy-3-cyclohexene-1-carboxylate (SEPHCHC).
  Evidence for the pathway: by sequence model

Sub-pathway: menaquinol from 1,4-dihydroxy-2-naphthoate
Step 2 of 2: Ubiquinone/menaquinone biosynthesis C-methyltransferase UbiE, gene ubiE (Spea_3792), UniProt A8H966, EC 2.1.1.163, 2.1.1.201
  a 2-demethylmenaquinol + S-adenosyl-L-methionine = a menaquinol + S-adenosyl-L-homocysteine + H(+) [RHEA:42640]
  a 2-methoxy-6-(all-trans-polyprenyl)benzene-1,4-diol + S-adenosyl-L-methionine = a 5-methoxy-2-methyl-3-(all-trans-polyprenyl)benzene-1,4-diol + S-adenosyl-L-homocysteine + H(+) [RHEA:28286]
  Function: Methyltransferase required for the conversion of demethylmenaquinol (DMKH2) to menaquinol (MKH2) and the conversion of 2-polyprenyl-6-methoxy-1,4-benzoquinol (DDMQH2) to 2-polyprenyl-3-methyl-6-methoxy-1,4-benzoquinol (DMQH2).
  Evidence for the pathway: by sequence model
